Beta-Oxidation pathway of fatty acids (with permission of Biocarta)
Dynamic simulations on the mitochondrial fatty acid Beta-oxidation network. Robert Modre-Osprian, et al. BMC Syst Biol. 2009;3:2-2. PMC2633313, F1

β-Oxidation pathway of fatty acids (with permission of Biocarta). The β-oxidation cycle itself is catalyzed by a series of four enzymes in the mitochondrial matrix. Each turn of the cycle shortens the fatty acid chain by two carbon atoms and generates one molecule of acetyl CoA. We only consider even-chain saturated fatty acids.
